TRNA-queuosine biosynthesis in Xanthomonas campestris pv. campestris (strain ATCC 33913 / DSM 3586 / NCPPB 528 / LMG 568 / P 25)

Class: tRNA modification

Member: S-adenosylmethionine:tRNA ribosyltransferase-isomerase, gene queA (XCC2379), UniProt Q8P867, EC 2.4.99.17
  7-aminomethyl-7-carbaguanosine(34) in tRNA + S-adenosyl-L-methionine = epoxyqueuosine(34) in tRNA + adenine + L-methionine + 2 H(+) [RHEA:32155]
  Location: Cytoplasm
  Function: Transfers and isomerizes the ribose moiety from AdoMet to the 7-aminomethyl group of 7-deazaguanine (preQ1-tRNA) to give epoxyqueuosine (oQ-tRNA).
  Evidence for the pathway: by sequence model
Member: NADPH-dependent 7-cyano-7-deazaguanine reductase, gene queF (XCC3785), UniProt Q8P4C5, EC 1.7.1.13
  7-aminomethyl-7-carbaguanine + 2 NADP(+) = 7-cyano-7-carbaguanine + 2 NADPH + 3 H(+) [RHEA:13409]
  Location: Cytoplasm
  Evidence for the pathway: by sequence model
Member: Epoxyqueuosine reductase, gene queG (XCC2302), UniProt Q8P8E0, EC 1.17.99.6
  epoxyqueuosine(34) in tRNA + AH2 = queuosine(34) in tRNA + A + H2O [RHEA:32159]
  Cofactors: cob(II)alamin, [4Fe-4S] cluster
  Location: Cytoplasm
  Function: Catalyzes the conversion of epoxyqueuosine (oQ) to queuosine (Q), which is a hypermodified base found in the wobble positions of tRNA(Asp), tRNA(Asn), tRNA(His) and tRNA(Tyr).
  Evidence for the pathway: by sequence model
Member: Queuine tRNA-ribosyltransferase, gene tgt (XCC2378), UniProt Q8P868, EC 2.4.2.29
  7-aminomethyl-7-carbaguanine + guanosine(34) in tRNA = 7-aminomethyl-7-carbaguanosine(34) in tRNA + guanine [RHEA:24104]
  Cofactors: Zn(2+)
  Function: Catalyzes the base-exchange of a guanine (G) residue with the queuine precursor 7-aminomethyl-7-deazaguanine (PreQ1) at position 34 (anticodon wobble position) in tRNAs with GU(N) anticodons (tRNA-Asp, -Asn, -His and -Tyr). Catalysis occurs through a double-displacement mechanism. The nucleophile active site attacks the C1' of nucleotide 34 to detach the guanine base from the RNA, forming a covalent enzyme-RNA intermediate. The proton acceptor active site deprotonates the incoming PreQ1, allowing a nucleophilic attack on the C1' of the ribose to form the product. After dissociation, two additional enzymatic reactions on the tRNA convert PreQ1 to queuine (Q), resulting in the hypermodified nucleoside queuosine (7-(((4,5-cis-dihydroxy-2-cyclopenten-1-yl)amino)methyl)-7-deazaguanosine).
  Evidence for the pathway: by sequence model
